1-benzylpiperidine
Homo sapiens, Comparative Toxicogenomics Database, MeSH C071293

Interactions in context:
- 1-benzylpiperidine inhibits the reaction [Estradiol binds to ESR1 protein] (PMID 23026265)
